conkatamycin biosynthetic gene cluster from Streptomyces sp.  (MIBiG BGC0002862)

Organism: Streptomyces sp.  (NCBI taxon 1931)
Biosynthetic class: PKS, Type I (ketide length 9)
Locus: OL452060.1. Evidence linking the locus to the compound: Heterologous expression [doi:10.1038/s41467-022-32858-0]
Annotation: completeness complete, quality high, entry pending.

BGC obtained from a multigenomic clone library generated from 100 Streptomyces strains

Compounds
- conkatamycin: C39H63N3O9, 717.4564 Da; class Linear polyketide; moieties glucuronic acid, isohexylmalonyl-CoA PKS building block; SMILES C/C(=C\C(C)CC(C)C/C=C/CCCN=C(N)N)C(OC1OC(C(=O)O)C(O)C(O)C1O)C(C)/C=C/C=C/C=C/C=C(\CCCC(C)C)C(=O)O; bioactivity: anti-Gram-positive at 0.25 µg/mL; structure evidence: NMR [url:https://www.nature.com/articles/s41467-022-32858-0#sec26]; database ids npatlas:NPA036420

Genes, in cluster order
- UUG66812.1: Ktm1
- UUG66797.1: Ktm2. predicted role: biosynthetic, additional; domains Abhydrolase_6, PF00561
- UUG66800.1: Ktm3. predicted role: biosynthetic, additional
- UUG66785.1: Ktm4. predicted role: biosynthetic, additional; domain order PKS_KS(Hybrid-KS) - Aminotran_1_2
- UUG66808.1: Ktm5
- UUG66809.1: Ktm6
- UUG66803.1: Ktm7. predicted role: biosynthetic, additional; domain order Thioesterase
- UUG66786.1: Ktm8. predicted role: regulatory
- UUG66807.1: Ktm9. predicted role: biosynthetic, additional; domain order Thioesterase
- UUG66791.1: Ktm10. predicted role: biosynthetic, additional; domain order AMP-binding
- UUG66802.1: Ktm11. predicted role: biosynthetic, additional
- UUG66790.1: Ktm12
- UUG66810.1: Ktm13
- UUG66801.1: Ktm14
- UUG66796.1: Ktm15
- UUG66799.1: Ktm16. predicted role: biosynthetic, additional; domain order PKS_AT
- UUG66782.1: Ktm17. predicted role: biosynthetic; domain order ACP - PKS_KS(Modular-KS) - PKS_AT - PKS_DH - PKS_KR - ACP - PKS_KS(Modular-KS) - PKS_AT - PKS_DH - PKS_ER - PKS_KR - ACP - PKS_Docking_Cterm
- UUG66783.1: Ktm18. predicted role: biosynthetic; domain order PKS_KS(Modular-KS) - PKS_AT - PKS_DH - PKS_ER - PKS_KR - PKS_PP - PKS_KS(Modular-KS) - PKS_AT - PKS_DH - PKS_KR - ACP - PKS_Docking_Cterm
- UUG66781.1: Ktm19. predicted role: biosynthetic; domain order PKS_Docking_Nterm - PKS_KS(Modular-KS) - PKS_AT - PKS_KR - PKS_PP - PKS_KS(Modular-KS) - PKS_AT - PKS_DH - PKS_KR - ACP - PKS_KS(Modular-KS) - PKS_AT - PKS_DH - PKS_KR - ACP - PKS_KS(Modular-KS) - PKS_AT - PKS_DH - PKS_KR - PKS_PP - PKS_Docking_Cterm
- UUG66784.1: Ktm20. predicted role: biosynthetic; domain order PKS_Docking_Nterm - PKS_KS(Modular-KS) - PKS_AT - PKS_DH - PKS_KR - PKS_PP - Thioesterase
- UUG66806.1: Ktm21
- UUG66805.1: Ktm22. predicted role: regulatory
- UUG66787.1: Ktm23. predicted role: biosynthetic, additional; domain order CAL_domain
- UUG66789.1: Ktm24
- UUG66788.1: Ktm25. predicted role: transport
- UUG66798.1: Ktm26
- UUG66792.1: Ktm27. predicted role: biosynthetic, additional; domain order PKS_ER
- UUG66794.1: Ktm28. predicted role: biosynthetic, additional; domains MGT
- UUG66804.1: Ktm29. predicted role: biosynthetic, additional; domains PIG-L
- UUG66793.1: Ktm30. predicted role: biosynthetic, additional
- UUG66811.1: Ktm31
- UUG66813.1: Ktm32
- UUG66795.1: Ktm33. predicted role: regulatory

References: doi:10.1038/s41467-022-32858-0, url:https://www.nature.com/articles/s41467-022-32858-0#sec26